photon (406 to 454 nm, indigo/blue) (cpd30503) in ModelSEED biochemistry

Formed in:
- photon (380 to 750 nm, visible spectrum) [third compartment] <=> 4.26984e-05 photon (281 to 306 nm, UVB) [inside] + 0.0882531 photon (406 to 454 nm, indigo/blue) [outside] + 0.187391 photon (378 to 482 nm, violet/blue) [outside] + 0.114958 photon (417 to 472 nm, indigo/blue) [outside] + 0.195815 photon (451 to 526 nm, blue/green) [inside] + 0.185664 photon (608 to 666 nm, orange/red) [outside] + 0.0836165 photon (659 to 684 nm, red) [outside] + 0.0944049 photon (662 to 691 nm, red) [outside] (rxn34330)
- photon (380 to 750 nm, visible spectrum) [third compartment] <=> 0.00912663 photon (281 to 306 nm, UVB) [inside] + 0.107054 photon (406 to 454 nm, indigo/blue) [outside] + 0.224062 photon (378 to 482 nm, violet/blue) [outside] + 0.133592 photon (417 to 472 nm, indigo/blue) [outside] + 0.209677 photon (451 to 526 nm, blue/green) [inside] + 0.171752 photon (608 to 666 nm, orange/red) [outside] + 0.0728979 photon (659 to 684 nm, red) [outside] + 0.0843155 photon (662 to 691 nm, red) [outside] (rxn34331)
- photon (380 to 750 nm, visible spectrum) [third compartment] <=> 1.65225e-05 photon (281 to 306 nm, UVB) [inside] + 0.00999388 photon (406 to 454 nm, indigo/blue) [outside] + 0.0246023 photon (378 to 482 nm, violet/blue) [outside] + 0.0162762 photon (417 to 472 nm, indigo/blue) [outside] + 0.053691 photon (451 to 526 nm, blue/green) [inside] + 0.229913 photon (608 to 666 nm, orange/red) [outside] + 0.127541 photon (659 to 684 nm, red) [outside] + 0.152917 photon (662 to 691 nm, red) [outside] (rxn34332)
- photon (380 to 750 nm, visible spectrum) [third compartment] <=> 0.0226083 photon (281 to 306 nm, UVB) [inside] + 0.152956 photon (406 to 454 nm, indigo/blue) [outside] + 0.231224 photon (378 to 482 nm, violet/blue) [outside] + 0.152106 photon (417 to 472 nm, indigo/blue) [outside] + 0.110378 photon (451 to 526 nm, blue/green) [inside] + 0.159332 photon (608 to 666 nm, orange/red) [outside] + 0.0351273 photon (659 to 684 nm, red) [outside] + 0.037872 photon (662 to 691 nm, red) [outside] (rxn34333)
- photon (380 to 750 nm, visible spectrum) [third compartment] <=> 9.86916e-05 photon (281 to 306 nm, UVB) [inside] + 0.0979155 photon (406 to 454 nm, indigo/blue) [outside] + 0.15074 photon (378 to 482 nm, violet/blue) [outside] + 0.107797 photon (417 to 472 nm, indigo/blue) [outside] + 0.111377 photon (451 to 526 nm, blue/green) [inside] + 0.194659 photon (608 to 666 nm, orange/red) [outside] + 0.0307226 photon (659 to 684 nm, red) [outside] + 0.0313578 photon (662 to 691 nm, red) [outside] (rxn34334)
- photon (380 to 750 nm, visible spectrum) [third compartment] <=> 0.12093 photon (406 to 454 nm, indigo/blue) [inside] + 0.191655 photon (378 to 482 nm, violet/blue) [inside] + 0.134004 photon (417 to 472 nm, indigo/blue) [inside] + 0.190838 photon (451 to 526 nm, blue/green) [outside] + 0.119049 photon (608 to 666 nm, orange/red) [inside] + 0.0401929 photon (659 to 684 nm, red) [inside] + 0.0452113 photon (662 to 691 nm, red) [inside] (rxn34335)
- photon (380 to 750 nm, visible spectrum) [third compartment] <=> 0.0151965 photon (406 to 454 nm, indigo/blue) [inside] + 0.0328055 photon (378 to 482 nm, violet/blue) [inside] + 0.02772 photon (417 to 472 nm, indigo/blue) [inside] + 0.0581938 photon (451 to 526 nm, blue/green) [outside] + 0.242893 photon (608 to 666 nm, orange/red) [inside] + 0.0514568 photon (659 to 684 nm, red) [inside] + 0.0536969 photon (662 to 691 nm, red) [inside] (rxn34336)
- photon (380 to 750 nm, visible spectrum) [third compartment] <=> 4.11266e-05 photon (281 to 306 nm, UVB) [inside] + 0.0754123 photon (406 to 454 nm, indigo/blue) [outside] + 0.117406 photon (378 to 482 nm, violet/blue) [outside] + 0.0830332 photon (417 to 472 nm, indigo/blue) [outside] + 0.0941283 photon (451 to 526 nm, blue/green) [inside] + 0.20333 photon (608 to 666 nm, orange/red) [outside] + 0.0570026 photon (659 to 684 nm, red) [outside] + 0.0643077 photon (662 to 691 nm, red) [outside] (rxn34337)
- photon (380 to 750 nm, visible spectrum) [third compartment] <=> 0.000222204 photon (281 to 306 nm, UVB) [inside] + 0.00711767 photon (406 to 454 nm, indigo/blue) [outside] + 0.0459156 photon (378 to 482 nm, violet/blue) [outside] + 0.0273521 photon (417 to 472 nm, indigo/blue) [outside] + 0.151853 photon (451 to 526 nm, blue/green) [inside] + 0.256809 photon (608 to 666 nm, orange/red) [outside] + 0.0703213 photon (659 to 684 nm, red) [outside] + 0.0753153 photon (662 to 691 nm, red) [outside] (rxn34338)
Consumed in:
- Oxidizedferredoxin + 2 Plastocyanin(Cu+) + 2 photon (406 to 454 nm, indigo/blue) <=> Reducedferredoxin + 2 Plastocyanin(Cu2+) (rxn35365)